Organism: Homo sapiens
Source: PhosphoSitePlus disease-associated sites

Proteins with increased modification (1):
- PTPN6 (protein tyrosine phosphatase non-receptor type 6): Y536-p increased (advanced pathologic stage); PMID 28692056

Disease: clear cell kidney cancer
